ATP1A3 (Homo sapiens): relations recorded in PathBank
The pairs below are inferred automatically from reactions and complexes. Any citations are for those, not for the pair itself.

ATP1A3 catalyses a step that follows the step catalysed by SLC5A5 [PMID 1372904, 2430951, 2477373, 2490366, 2559024, 2838329 and 25 more].
ATP1A3 catalyses a step that precedes the step catalysed by SLC6A2 [PMID 2008212, 2430951, 2477373, 2559024, 2838329, 8798450 and 14 more]; SLC6A3 [PMID 2430951, 2477373, 2559024, 2838329, 8798450, 8833915 and 14 more]; SLC6A4 [PMID 2430951, 2477373, 2559024, 2838329, 7681602, 8798450 and 14 more].